Candidate Homo sapiens genes, from OCR of the figure and alias matching: KPNA1, PLG, STAT3
Candidate Mus musculus genes, from OCR of the figure and alias matching: Tlr4, ba, Kpna1, Tlr3, Tlr8, Tlr7, Irf7, Plg, Stat3

Caption: A schematic of the key cellular and biomolecular interactions between ivermectin, host cell, and SARS-CoV-2 in COVID-19 pathogenesis and prevention of complications: ivermectin (IVM) (red block) inhibits and disrupts binding of the SARS-CoV-2 S protein at the ACE-2 receptors (green). The green dotted lines depict activation pathways and the red dotted lines depict the inhibition pathways. The TLR4 receptors are directly activated by SARS-CoV-2 and also by LPS mediated activation (seen during ICU settings) causing activation of NF-Kb pathway and MAP3 kinases leading to increased intranuclear gene expression for proinflammatory cytokines and chemokines (responsible for cytokine storm) and NO release (responsible for blood vessel dilatation, fluid leak, low blood pressure, ARDS and sepsis). The NF-Kb and STAT-3 pathway activation is central to the pathogenesis and sequelae of COVID-19. STAT-3 physically binds to PAK1 and increases IL-6 transcription. The annexin A2 at the cell surface converts plasminogen; PLG to plasmin under the presence of t-PA. Plasmin triggers activation and nuclear translocation of STAT-3. An upregulation of STAT-3 stimulates hyaluronan synthase 2 in the lung cells causing hyaluronan deposition leading to diffuse alveolar damage and hypoxia. STAT-3 also directly activates TGF-beta initiating pulmonary fibrosis; a typical characteristic of SARS-CoV-2 lung pathology. The damaged type 2 cells express PAI-1 and an already hypoxic state also causes an upregulation of PAI (through hypoxic inducible factor-1) along with direct stimulation by STAT-3. Simultaneous STAT-3 and PAI-1 activation inhibits t-PA and urokinase-type plasminogen activator leading to thrombi formation. Also, the SARS-CoV-2 spike protein binds to the CD147 on red blood cells and causes clumping. IVM in turn binds to SARS-CoV-2 Spike protein and hence prevents clumping. T cell lymphopenia in COVID-19 can also be attributed to the direct activation of PD-L1 receptors on endothelial cells by STAT-3. IVM directly inhibits the NF-kb pathway, STAT-3, and indirectly inhibits PAK1 by increasing its ubiquitin-mediated degradation. The natural antiviral response of a cell is through interferon regulatory genes and viral RNA mediated activation of TLR-3 and TLR7/8- Myd88 activation of transcription of interferon regulator (IRF) family. For a virus to establish an infection, this antiviral response needs to be inhibited by blocking interferon production. The proteins such as importin and KPNA mediate nuclear transport of viral protein and subsequent IFN signaling. The SARS-CoV-2 proteins (ORF3a, NSP1, and ORF6) directly block IFN signaling causing the surrounding cells to become unsuspecting victims of the infection. IVM inhibits both importin ab (green) as well as the KPNA1 receptors (brown) causing natural antiviral IFN release. IVM also inhibits viral RdrP, responsible for viral replication. ACE-2 angiotensin-converting enzyme 2, LPS lipopolysaccharide, TLR Toll-like receptor, t-PA tissue-like plasminogen activator, PLG plasminogen, IMPab importin alpha-beta, Rdrp RNA dependant RNA polymerase, KPNA1 karyopherin subunit alpha 1, NF-kB nuclear factor kappa-light-chain-enhancer of activated B cells, Map3 kinases mitogen-activated kinases, PAK1 P21 activated kinase 1, STAT-3 signal transducer and activator of transcription 3, PAI-1 plasminogen activator inhibitor-1, HIF-1 hypoxia-inducible factor
Paper: The mechanisms of action of ivermectin against SARS-CoV-2—an extensive review. Asiya Kamber Zaidi, et al. J Antibiot (Tokyo). 2022;75(2):60-71. PMC8688140, F1
Pathway figure: Mechanisms of action of ivermectin against SARS-CoV-2—an extensive review
